A human signalling or metabolic network element (an asterisk marks a variant)

[Definition]
C -| NFKB

[Steps]
1. C inhibits NFKB (NFKB1+RELA).

[Perturbants]
  K23129 (C)  C; HBV capsid protein

[Genes]
  NFKB1; nuclear factor kappa B subunit 1 (GeneID 4790)
  RELA; RELA proto-oncogene, NF-kB subunit (GeneID 5970)

Name of this network: HBV HBeAg to TLR2/4-NFKB signaling pathway
KEGG network element N00550, Homo sapiens
Type: Pathogen

[Network maps]
  Hepatocellular carcinoma (nt06263)
  Hepatitis B virus (HBV) (nt06162)

[Pathways]
  Hepatitis B (hsa05161)

[Diseases]
  Hepatocellular carcinoma (H00048)

[References]
  Bagheri V et al. Can Toll-Like Receptor (TLR) 2 be considered as a new target for immunotherapy against hepatitis B infection? Hum Immunol 75:549-54 (2014) doi:10.1016/j.humimm.2014.02.018
  Lang T et al. The hepatitis B e antigen (HBeAg) targets and suppresses activation of the toll-like receptor signaling pathway. J Hepatol 55:762-9 (2011) doi:10.1016/j.jhep.2010.12.042
